RHEA:51888: tetrachlorobenzoquinone reductase

Enzyme classification: EC 1.1.1.404, tetrachlorobenzoquinone reductase
Equation: 2,3,5,6-tetrachlorohydroquinone + NAD(+) + H(+) = 2,3,5,6-tetrachloro-1,4-benzoquinone + NADH
Left side:
- 2,3,5,6-tetrachlorohydroquinone [2,3,5,6-tetrachlorobenzene-1,4-bis(olate)]: CHEBI:57994; formula C6Cl4O2, charge -2; SMILES [O-]c1c(Cl)c(Cl)c([O-])c(Cl)c1Cl
- NAD(+) [NAD(1−)]: CHEBI:57540; formula C21H26N7O14P2, charge -1; SMILES NC(=O)c1ccc[n+]([C@@H]2O[C@H](COP(=O)([O-])OP(=O)([O-])OC[C@H]3O[C@@H](n4cnc5c(N)ncnc54)[C@H](O)[C@@H]3O)[C@@H](O)[C@H]2O)c1
- H(+) [hydron]: CHEBI:15378; formula H, charge 1; SMILES [H+]
Right side:
- 2,3,5,6-tetrachloro-1,4-benzoquinone [tetrachloro-1,4-benzoquinone]: CHEBI:36703; formula C6Cl4O2, charge 0; SMILES O=C1C(Cl)=C(Cl)C(=O)C(Cl)=C1Cl
- NADH [NADH(2−)]: CHEBI:57945; formula C21H27N7O14P2, charge -2; SMILES NC(=O)C1=CN([C@@H]2O[C@H](COP(=O)([O-])OP(=O)([O-])OC[C@H]3O[C@@H](n4cnc5c(N)ncnc54)[C@H](O)[C@@H]3O)[C@@H](O)[C@H]2O)C=CC1
Reaction SMILES (left to right): [O-]C1=C(Cl)C(Cl)=C([O-])C(Cl)=C1Cl.NC(=O)C1=CC=C[N+]([C@@H]2O[C@H](COP(=O)([O-])OP(=O)([O-])OC[C@H]3O[C@@H](N4C=NC5=C4N=CN=C5N)[C@H](O)[C@@H]3O)[C@@H](O)[C@H]2O)=C1.[H+]>>O=C1C(Cl)=C(Cl)C(=O)C(Cl)=C1Cl.NC(=O)C1=CN([C@@H]2O[C@H](COP(=O)([O-])OP(=O)([O-])OC[C@H]3O[C@@H](N4C=NC5=C4N=CN=C5N)[C@H](O)[C@@H]3O)[C@@H](O)[C@H]2O)C=CC1
Status: approved, chemically balanced.
Cross-references: MetaCyc RXN-18404; KEGG R11585

Enzymes curated in Swiss-Prot (1 proteins, 1 organisms):
- Sphingobium chlorophenolicum: pcpD, Tetrachlorobenzoquinone reductase (Q47914; physiological direction right-to-left; experimental; PMID:23676275, PMID:19325743)

Literature: PMID:23676275, PMID:19325743
